Kinetic measurements of one enzymatic reaction
Ochrobactrum anthropi: D-stereospecific aminopeptidase (EC 3.4.11.19).
  - forward direction; pH 8, 30 °C; concentration(D-Alanylglycine) 0 to 0.1 M, Vmax 0.01667 katal g^-1, Km(D-Alanylglycine) 0.00098 M

Reaction: H2O + D-Alanylglycine <-> Glycine + D-Alanine (SABIO-RK)